Organism: Homo sapiens

Steps (the source gives no order; links and order are inferred where one step's product is used by another):

Step 1: Transport
calcium [extracellular region] => calcium [cytoplasm]
Followed by: step 2

Step 2: Complex assembly
CaM + calcium [cytoplasm] => CaM/Ca ++
Where:
  CaM = any of Similar to CaM1, Similar to CaM2, CaM1, CaM2 (CAMK2B), CaM3, Similar to CaM3
  CaM/Ca ++ = complex of CaM, calcium
Followed by: step 3

Step 3
Calcineurin => Calcineurin {active}
Catalyst: CaM/Ca ++
Where:
  Calcineurin = complex of Calcineurin A alpha (PPP3CA), Calcineurin A gamma (PPP3CC), Calcineurin A beta (PPP3CB)
  Calcineurin {active} = complex of Calcineurin A alpha (PPP3CA), Calcineurin A gamma (PPP3CC), Calcineurin A beta (PPP3CB)
Followed by: step 6, step 13, step 14, step 15, step 16, step 17, step 19

Step 4
NDK + atp => NDK {active} + adp
Where:
  NDK = complex of non-metastatic cells 2 (NME2), non-metastatic cells 1 (NME1)
  NDK {active} = complex of non-metastatic cells 2 (NME2), non-metastatic cells 1 (NME1)
Followed by: step 5

Step 5
Dynamin (DNM1) => Dynamin (DNM1) {active}
Catalyst: NDK {active}
Followed by: step 10

Step 6
EPSIN (EPN1) => EPSIN (EPN1) {active}
Catalyst: Calcineurin {active}
Followed by: step 7

Step 7: Complex assembly
EPSIN (EPN1) {active} + PIP2/AP180/AP2 => PIP2/AP180/AP2/EPSIN
Where:
  PIP2/AP180/AP2 = complex of AP180 (PICALM) {active}, adaptor-related protein complex 2 mu 1 subunit (AP2M1) {active}, adaptor-related protein complex 2 alpha 1 subunit (AP2A1) {active}, PIP2
  PIP2/AP180/AP2/EPSIN = complex of EPSIN (EPN1) {active}, AP180 (PICALM) {active}, adaptor-related protein complex 2 mu 1 subunit (AP2M1) {active}, adaptor-related protein complex 2 alpha 1 subunit (AP2A1) {active}, PIP2
Followed by: step 8

Step 8: Complex assembly
PIP2/AP180/AP2/EPSIN + Eps15 {active} => PIP2/AP180/AP2/EPSIN/Eps15
Where:
  PIP2/AP180/AP2/EPSIN/Eps15 = complex of EPSIN (EPN1) {active}, AP180 (PICALM) {active}, adaptor-related protein complex 2 mu 1 subunit (AP2M1) {active}, adaptor-related protein complex 2 alpha 1 subunit (AP2A1) {active}, PIP2, Eps15 {active}
Followed by: step 9

Step 9: Complex assembly
PIP2/AP180/AP2/EPSIN/Eps15 + Amph1/2 {active} => PIP2/AP180/AP2/EPSIN/Eps15/Amph1/2
Where:
  Amph1/2 {active} = complex of BIN1, BIN2
  PIP2/AP180/AP2/EPSIN/Eps15/Amph1/2 = complex of EPSIN (EPN1) {active}, AP180 (PICALM) {active}, adaptor-related protein complex 2 mu 1 subunit (AP2M1) {active}, adaptor-related protein complex 2 alpha 1 subunit (AP2A1) {active}, BIN1 {active}, BIN2 {active}, PIP2, Eps15 {active}
Followed by: step 10

Step 10: Complex assembly
PIP2/AP180/AP2/EPSIN/Eps15/Amph1/2 + Dynamin (DNM1) {active} => PIP2/AP180/AP2/EPSIN/Eps15/Amph1/2/dynamin
Where:
  PIP2/AP180/AP2/EPSIN/Eps15/Amph1/2/dynamin = complex of EPSIN (EPN1) {active}, AP180 (PICALM) {active}, adaptor-related protein complex 2 mu 1 subunit (AP2M1) {active}, Dynamin (DNM1) {active}, adaptor-related protein complex 2 alpha 1 subunit (AP2A1) {active}, BIN1 {active}, BIN2 {active}, PIP2, Eps15 {active}
Followed by: step 11

Step 11: Complex assembly
Synaptojanin {active} + PIP2/AP180/AP2/EPSIN/Eps15/Amph1/2/dynamin => PIP2/AP180/AP2/EPSIN/Eps15/Amph1/2/dynamin/synaptojanin
Where:
  Synaptojanin {active} = any of synaptojanin 2 (SYNJ2), synaptojanin 1 (SYNJ1)
  PIP2/AP180/AP2/EPSIN/Eps15/Amph1/2/dynamin/synaptojanin = complex of EPSIN (EPN1) {active}, AP180 (PICALM) {active}, Synaptojanin {active}, adaptor-related protein complex 2 mu 1 subunit (AP2M1) {active}, Dynamin (DNM1) {active}, adaptor-related protein complex 2 alpha 1 subunit (AP2A1) {active}, BIN1 {active}, BIN2 {active}, PIP2, Eps15 {active}
Followed by: step 12, endocytosis

Step 12: Complex assembly
PIP2/AP180/AP2/EPSIN/Eps15/Amph1/2/dynamin/synaptojanin => AP180 (PICALM) + Dynamin (DNM1) + EPSIN (EPN1) + AP2 + Synaptojanin + Amph1/2 + Eps15
Where:
  AP2 = complex of adaptor-related protein complex 2 mu 1 subunit (AP2M1), adaptor-related protein complex 2 alpha 1 subunit (AP2A1)
  Synaptojanin = any of synaptojanin 2 (SYNJ2), synaptojanin 1 (SYNJ1)
  Amph1/2 = complex of BIN1, BIN2
Followed by: step 5, step 6, step 13, step 14, step 15, step 16, step 17, step 19

Step 13
Synaptojanin => Synaptojanin {active}
Catalyst: Calcineurin {active}
Followed by: step 11

Step 14
Eps15 => Eps15 {active}
Catalyst: Calcineurin {active}
Followed by: step 8

Step 15
Amph1/2 => Amph1/2 {active}
Catalyst: Calcineurin {active}
Followed by: step 9

Step 16
AP2 => AP2 {active}
Catalyst: Calcineurin {active}
Where:
  AP2 {active} = complex of adaptor-related protein complex 2 mu 1 subunit (AP2M1), adaptor-related protein complex 2 alpha 1 subunit (AP2A1)
Followed by: step 18

Step 17
AP180 (PICALM) => AP180 (PICALM) {active}
Catalyst: Calcineurin {active}
Followed by: step 18

Step 18: Complex assembly
PIP2 + AP180 (PICALM) {active} + AP2 {active} => PIP2/AP180/AP2
Followed by: step 7

Step 19
Dynamin (DNM1) => Dynamin (DNM1) {active}
Catalyst: Calcineurin {active}
Followed by: step 10

Members (16): AP2A1, AP2M1, BIN1, BIN2, CAMK2B, DNM1, EPN1, EPS15, NME1, NME2, PICALM, PPP3CA, PPP3CB, PPP3CC, SYNJ1, SYNJ2

These steps make up the pathway: endocytotic role of ndk phosphins and dynamin
BioCarta (as imported by the Pathway Interaction Database) ndkdynaminpathway

Outcomes:
- endocytosis: activators (+): PIP2/AP180/AP2/EPSIN/Eps15/Amph1/2/dynamin/synaptojanin